Category: tet3
Organism: Homo sapiens
Source: HPMR, functional category of intercellular communication
Parent category: receptor

Members (5):
- ADGRE5, CD81, TSPAN4, TSPAN8, TSPAN9